MNXR130037: aldose reductase

Reaction: NADH (MNXM10) + H(+) (MNXM1) + 4-Chlorobenzaldehyde (MNXM6874) = PR01 (MNXM163875) + NAD(+) (MNXM8)
Mass and charge balanced.
Compounds:
- NADH (MNXM10; chebi:57945), C21H27N7O14P2, charge -2, SMILES NC(=O)C1=CN([C@@H]2O[C@H](COP(=O)([O-])OP(=O)([O-])OC[C@H]3O[C@@H](N4C=NC5=C4N=CN=C5N)[C@H](O)[C@@H]3O)[C@@H](O)[C@H]2O)C=CC1
- H(+) (MNXM1; mnx:PROTON), H, charge 1, SMILES [H+]
- 4-Chlorobenzaldehyde (MNXM6874; keggC:C06648), C7H5ClO, charge 0, SMILES O=CC1=CC=C(Cl)C=C1
- PR01 (MNXM163875; envipathM:d817c31c-d879-44c8-913d-2963d42f8203/compound/6acd477f-e2ac-493d-a660-2ee33e796fbe), C7H7ClO, charge 0, SMILES OCC1=CC=C(Cl)C=C1
- NAD(+) (MNXM8; chebi:57540), C21H26N7O14P2, charge -1, SMILES NC(=O)C1=CC=C[N+]([C@@H]2O[C@H](COP(=O)([O-])OP(=O)([O-])OC[C@H]3O[C@@H](N4C=NC5=C4N=CN=C5N)[C@H](O)[C@@H]3O)[C@@H](O)[C@H]2O)=C1
EC numbers: 1.1.1.21 (aldose reductase); 1.1.1.51 (3(or 17)beta-hydroxysteroid dehydrogenase)

The same reaction in each source database:
- SABIO-RK 10781: NADH + H+ + 4-Chlorobenzaldehyde = NAD+ + p-Chlorobenzyl alcohol
